Compound: Paeonol
KEGG compound C10712

Properties:
* Formula: C9H10O3
* Exact mass: 166.0630
* Mol weight: 166.17

Cross-references:
* CAS: 552-41-0
* PubChem: 12895
* ChEBI: 69581
* KNApSAcK: C00002704
* J-GLOBAL: J4.483K
